# IL12A homodimer complex (Interleukin-12 subunit alpha, IL12A, UniProt P29459)

Organism: Homo sapiens

## Function
Cytokine that can act as a growth factor for activated T and NK cells, enhance the lytic activity of NK/lymphokine-activated Killer cells, and stimulate the production of IFN-gamma by resting PBMC.